PPRC1: pathway-derived functional interactions
Reactome functional interaction network. Organism: Homo sapiens.

- PPRC1 is acted on by [expression control] ESR1, MYC, SIX5.
- PPRC1 is functionally linked, without direction, to [same complex, shared input] GABPA, GABPB1, HCFC1, NRF1.